actinonin
Mus musculus, Comparative Toxicogenomics Database, MeSH C010531

Interactions in context:
- actinonin inhibits the reaction [Cisplatin results in increased cleavage of NID1 protein] (PMID 25957482)
